# Grik2 (splice variant b)-Grik3 (splice variant a) complex
Organism: Mus musculus
Source: CORUM 5.0

Subunits:
Grik2
Grik3